MNXR180271: TR_met686_c_m

Reaction: 2'-Hydroxyferulic acid [side 1] = 2'-Hydroxyferulic acid [side 2]
Mass and charge balanced. Transport between compartments.

The same reaction in each source database:
- ModelSEED rxn33107 (TR_met686_c_m): 2'-Hydroxyferulic acid [inside] = 2'-Hydroxyferulic acid [outside]
